# tRNA hypoxanthine
KEGG compound C20451

## Properties
Formula: C10H13N4O8P(C5H8O6PR)n(C5H8O6PR)n

## Reactions
tRNA adenine + H2O <=> tRNA hypoxanthine + Ammonia (R10223, EC 3.5.4.33)

## Cross-references
PubChem: 163312188
